Candidate Homo sapiens genes, from OCR of the figure and alias matching: SHH, MTOR, PTCH1, CDK4, SMO, DHFR, BRCA1

Caption: An overview of current and emerging agents for TNBC therapy. (A) TNBC therapies targeting the cell surface and cytoplasm. Cell surface therapies include inhibitors of immune tolerance inducing proteins such as PD1 and PD-L1. Cytoplasmic therapies include inhibitors of the Ras/MAPK pathway, especially MEK inhibitors, inhibitors of the PI3K/AKT/mTOR pathway, inhibitors of the Hedgehog signaling pathway, and cell cycle inhibitors such as paclitaxel and CDK inhibitors. (B) TNBC therapies targeting the nucleus. These therapies tend to target DNA synthesis and repair pathways or affect DNA viability to induce cell-cycle arrest and cell death.
Paper: Therapeutic and Mechanistic Perspectives of Protein Complexes in Breast Cancer. Mark P. Waterhouse, et al. Front Cell Dev Biol. 2019;7:335. PMC6932950, FIGURE 1
Pathway figure: An overview of current and emerging agents for TNBC therapy
